Curated chemical-gene interactions, Comparative Toxicogenomics Database
Organism: Rattus norvegicus

The compound affects the expression of protein:
- Casp3, Dusp1 (PMID 17237611)
- Mmp1, Mmp13 (PMID 17607299)
- Bdnf (PMID 17463054)

The compound results in decreased expression of mRNA:
- Ar, Fgf7, Tgfb1 (PMID 12974607)
- Srd5a1 (PMID 17628001)

The compound results in decreased expression of protein:
- Cyp2a1, Cyp2e1 (PMID 2785912)
- Mstn (PMID 17658471)

The compound affects the expression of mRNA:
- Agtr2 (PMID 17237611)
- Cbr1 (PMID 16457595)

The compound results in increased expression of mRNA:
- C3 (PMID 12974607)
- Espn (PMID 17409466)

The compound affects the activity of protein:
- Mmp2, Mmp9 (PMID 17607299)

The compound results in decreased activity of protein:
- Akr1d1 (PMID 17628001)

The compound binds to protein:
- Ar (PMID 6323860)

The compound results in increased expression of protein alternative form:
- Espn (PMID 17409466)

Interactions in context:
- the compound inhibits the reaction [cadmium sulfate inhibits the reaction [the compound binds to AR protein]] (PMID 6323860)
- the compound inhibits the reaction [Copper Sulfate inhibits the reaction [the compound binds to AR protein]] (PMID 6323860)
- the compound inhibits the reaction [zinc chloride inhibits the reaction [the compound binds to AR protein]] (PMID 6323860)
- cadmium sulfate inhibits the reaction [the compound binds to AR protein] (PMID 6323860)
- Copper Sulfate inhibits the reaction [the compound binds to AR protein] (PMID 6323860)
- Dichlorodiphenyl Dichloroethylene inhibits the reaction [the compound binds to AR protein] (PMID 7791873)
- Dithiothreitol inhibits the reaction [cadmium sulfate inhibits the reaction [the compound binds to AR protein]] (PMID 6323860)
- Dithiothreitol inhibits the reaction [Copper Sulfate inhibits the reaction [the compound binds to AR protein]] (PMID 6323860)
- Dithiothreitol inhibits the reaction [zinc chloride inhibits the reaction [the compound binds to AR protein]] (PMID 6323860)
- phenanthrene analog inhibits the reaction [the compound binds to AR protein] (PMID 6323860)
- zinc chloride inhibits the reaction [the compound binds to AR protein] (PMID 6323860)
- Zinc inhibits the reaction [the compound binds to AR protein] (PMID 6323860)
- the compound results in increased expression of and results in increased activity of HSD11B1 protein (PMID 17628001)
- di-n-butyltin inhibits the reaction [LHB protein results in increased chemical synthesis of the compound] (PMID 33862173)
- LHB protein results in increased chemical synthesis of the compound (PMID 33862173)
- TGFA protein results in increased abundance of the compound (PMID 15353178)

Effects on cell and tissue processes:
- [aroclor 1248 affects androgen metabolic process] which results in decreased abundance of the compound, in Serum (PMID 10819796)
- aroclor 1248 inhibits the reaction [[CGA protein affects androgen metabolic process] which results in increased abundance of the compound], in Testis, Cells, Cultured (PMID 10819796)
- [CGA protein affects androgen metabolic process] which results in increased abundance of the compound, in Testis, Cells, Cultured (PMID 10819796)
- ferrostatin-1 inhibits the reaction [[perfluorotetradecanoic acid affects androgen metabolic process] which results in decreased abundance of the compound], in Leydig Cells (PMID 37269911)
- [perfluorotetradecanoic acid affects androgen metabolic process] which results in decreased abundance of the compound, in Leydig Cells (PMID 37269911)

Compound: Androgens (MeSH D000728)
